Tridecanoate (cpd15640) in ModelSEED biochemistry

formula C13H25O2, charge -1, mass 213.0; SMILES CCCCCCCCCCCCC(=O)[O-]; InChIKey SZHOJFHSIKHZHA-UHFFFAOYSA-M

Synonyms: C13:0; Tridecanoic acid; tridecanoic acid

KEGG C17076; MetaCyc CPD-19659; BiGG trdca

Formed in:
- H2O + NAD + Tridecanal => NADH + 2 H+ + Tridecanoate (rxn09959)
- H+ [outside] + Tridecanoate [outside] <=> H+ [inside] + Tridecanoate [inside] (rxn30528)
Consumed in:
- 5 H2O + ATP + 5 NAD + 6 CoA + 5 FAD + Tridecanoate <=> 5 NADH + PPi + AMP + 5 Acetyl-CoA + 5 H+ + Propionyl-CoA + 5 FADH2 (rxn30479)